A compound

## Properties
  Formula: C3H9NO
  Exact mass: 75.0684
  Mol weight: 75.11

## Reactions
  Cobyrinate + this compound + 6 Ammonia <=> Cobinamide + 7 H2O (R04975)

The compound described above: 1-Aminopropan-2-ol
KEGG compound C05771
Also called: 1-Amino-2-propanol

## Cross-references
  CAS: 78-96-6
  PubChem: 8066
  ChEBI: 19030
  J-GLOBAL: J1.961E
